cellular fragmentation
Signalling relations curated in SPIKE. Organism: Homo sapiens.
breakdown of cell into membrane enclosed apoptotic bodies

- Upstream: cytosk. stability inhibits (-) cellular fragmentation [Orlando 2006, PMID 16259978]